A compound

Properties
* Formula: C20H40N4S8Se
* Exact mass: 672.0184
* Mol weight: 672.07

The compound described above: Ethyl selenac
KEGG compound C19421

Cross-references
* CAS: 5456-28-0
* PubChem: 124490093
* ChEBI: 82466
